Reaction: Isocitrate + NAD+ <-> 2-Oxoglutarate + CO2 + NADH (SABIO-RK)

Rattus norvegicus: isocitrate dehydrogenase (NAD+) (EC 1.1.1.41).
  - Isocitrate + NAD+ => 2-Oxoglutarate + CO2 + NADH; rate law Hill Cooperativity; pH 7, 30 °C; concentration(ADP) 0.001 M, Km(Ca2+) 5.4e-07 ± 4e-08 M, concentration(Isocitrate) 0.0002 M, concentration(EGTA) 0.005 M, concentration(Mg2+) 0.001 M, concentration(NAD+) 0.002 M